Reaction catalysed:
- 2 NADH + O2 + 2 H(+) = 2 NAD(+) + 2 H2O
Rhea reactions: 2 NADH + O2 + 2 H(+) = 2 NAD(+) + 2 H2O (RHEA:37799)
Cofactors recorded on its proteins: FAD (9), FMN (2), Fe cation (2)

Swiss-Prot proteins (11 in 10 organisms):
- Clostridium acetobutylicum (strain ATCC 824 / DSM 792 / JCM 1419 / IAM 19013 / LMG 5710 / NBRC 13948 / NRRL B-527 / VKM B-1787 / 2291 / W): fprA1 (Q97K92), fprA2 (Q97GC0)
- Enterococcus faecalis (strain ATCC 700802 / V583): nox (P37061)
- Lactococcus lactis subsp. cremoris (strain MG1363): noxE (A2RIB7)
- Methanocaldococcus jannaschii (strain ATCC 43067 / DSM 2661 / JAL-1 / JCM 10045 / NBRC 100440) (Methanococcus jannaschii): MJ0649 (Q58065)
- Mycoplasmoides genitalium (strain ATCC 33530 / DSM 19775 / NCTC 10195 / G37) (Mycoplasma genitalium): nox (Q49408)
- Mycoplasmoides pneumoniae (strain ATCC 29342 / M129 / Subtype 1) (Mycoplasma pneumoniae): nox (P75389)
- Streptococcus pneumoniae: nox (O84925)
- Streptococcus pneumoniae (strain ATCC BAA-255 / R6): nox (Q8DP70)
- Streptococcus pneumoniae serotype 4 (strain ATCC BAA-334 / TIGR4): nox (A0A0H2UQZ4)
- Streptococcus pyogenes serotype M6 (strain ATCC BAA-946 / MGAS10394): M6_Spy0868 (Q5XC60)

This is EC 1.6.3.4, NADH oxidase (H2O-forming).
Other names: H2O-forming NADH oxidase
Class: Oxidoreductases (EC 1.-.-.-) > Acting on NADH or NADPH (EC 1.6.-.-) > With oxygen as acceptor (EC 1.6.3.-)
Comments:
- The bacterium Streptococcus mutans contains two distinct NADH oxidases, a H2O-forming enzyme and a H2O2-forming enzyme (cf. EC 1.6.3.3).
